Caption: Fig. 12 - Model of signal transduction pathways for host plant recognition and appressorium formation by Bipolaris maydis as inferred from this and previous studies (Izumitsu et al., 2009; Kitade et al., 2015; Sumita et al., 2019)
Paper: Dual regulation of appressorium development in the maize pathogen Bipolaris maydis: BmOPY2-mediated hydrophobic surface recognition and pectin recognition. Hiroki Yoshida, et al. Mycoscience. 2025 Jul 20;66(4). PMC13062926, F0
Pathway figure: Fig. 12 - Model of signal transduction pathways for host plant recognition and appressorium formation by Bipolaris maydis as inferred from this and previous studies (Izumitsu et al., 2009; Kitade et al., 2015; Sumita et al., 2019)
